Organisms with evidence: Arabidopsis thaliana col
Source: MetaCyc

Steps:
1. geranylgeranyl diphosphate + NADPH + H+ => dihydrogeranylgeranyl diphosphate + NADP+ (EC 1.3.1)
   enzyme: geranylgeranyl diphosphate reductase [Nicotiana tabacum], encoded by chlP (Q9ZS34); located in chloroplast membrane
   enzyme: all-trans-geranyl-geranyl diphosphate reductase [Arabidopsis thaliana], encoded by CHLP (At1g74470); located in chloroplast
2. dihydrogeranylgeranyl diphosphate + NADPH + H+ => tetrahydrogeranylgeranyl diphosphate + NADP+ (EC 1.3.1)
   enzyme: dihydrogeranylgeranyl-PP reductase [Arabidopsis thaliana], encoded by CHLP (At1g74470); located in chloroplast
   enzyme: dihydrogeranylgeranyl diphosphate reductase [Nicotiana tabacum], encoded by chlP (Q9ZS34); located in chloroplast membrane
3. tetrahydrogeranylgeranyl diphosphate + NADPH + H+ => phytyl diphosphate + NADP+ (EC 1.3.1)
   enzyme: tetrahydrogeranylgeranyl diphosphate reductase [Nicotiana tabacum], encoded by chlP (Q9ZS34); located in chloroplast membrane
   enzyme: tetrahydrogeranylgeranyl-PP reductase [Arabidopsis thaliana], encoded by CHLP (At1g74470); located in chloroplast

Genes (2): chlP, CHLP

The pathway described above is: phytyl diphosphate biosynthesis

Identifier: PWY-5063
Synonyms: phytyl pyrophosphate biosynthesis; phytyl-PP biosynthesis
Pathway class: Phytyl Diphosphate Biosynthesis
Part of: superpathway of phylloquinol biosynthesis
Linked pathways: phytyl diphosphate -> chlorophyll a biosynthesis I -> vitamin E biosynthesis (tocopherols) -> phylloquinol biosynthesis
Expected taxonomic range: Chlorophyta; Rhodophyta; Cyanobacteriota; Viridiplantae
References: PMID 9492312, 7408876, 7274213, 7447462

Summary:
General Background

The phytyl chain is an essential component in the structure of diverse prenyllipids such as chlorophylls, tocopherols and phylloquinone [PMID 9492312]. The phytyl chain allows for the insertion of those compounds into the hydrophobic core of membranes such as the plastid membrane of chloroplasts and etioplasts. To date, two pathways of prenylation have been described:

a) The first pathway concerns the prenylation of chlorophyllide a with geranylgeranyl diphosphate (GGPP) to form geranylgeranyl-chlorophyll a, which is subsequently converted through several successive steps of reduction to form chlorophyll a (see chlorophyll a biosynthesis II).

b) In the second pathway (this pathway) free geranylgeranyl diphosphate is converted to phytyl diphosphate, which is then prenylated to chlorophyllide a to form chlorophyll a.

The former route was detected in plant etioplasts [PMID 7408876], whilst the second was reported in chloroplasts, where the biosynthesis of tocopherol [PMID 7447462] and phylloquinone [PMID 7274213] also utilizes preformed phytyl diphosphate.

Enzyme Information:

In Arabidopsis thaliana a multifunctional enzyme was shown to be able to catalyze the multiple reduction steps in both routes: geranylgeranyl diphosphate to phytyl diphosphate as well as geranylgeranyl-chlorophyll a to chlorophyll a [PMID 9492312].
